Pyruvate metabolism

Organism: Cryptosporidium hominis TU502
Source: Library of Apicomplexan Metabolic Pathways (LAMP)

The Cryptosporidia pathway of Pyruvate metabolism differs from the pathway of Plasmodium falciparum and Toxoplasma gondii in many aspects. The main differences between Cryptosporidia and Toxoplasma are the absence of pyruvate dehydrogenase complex and the inability to synthesise alanine from pyruvate, which is also absent in Plasmodium species. The pathway of pyruvate metabolism in Cryptosporidia has four separate components.
- Pyruvate oxidation into acetyl-CoA – In most eukaryotes, this oxidation is catalysed by the multi-protein pyruvate dehydrogenase complex localised generally to mitochondria and to apicoplast in Plasmodium and Coccidian species. This complex is absent in Cryptosporidia as is the relic plastid apicoplast. Some eukaryotes that lack mitochondria and pyruvate dehydrogenase complex possess oxygen -sensitive pyruvate:ferredoxin oxidoreductase (PFO). Alternatively, pyruvate:NADP(+) oxidoreductase is present in Cryptosporidium species and Euglena gracilis
. The enzyme of E. gracilis possess a mitochondrial transit peptide followed by an N-terminal PFO domain and C-terminal NADPH-cytochrome P450 reductase (CPR) domain. This suggests that this enzyme localises to mitochondria in the facultative anaerobe. In Cryptosporidium parvum, the mitochondrial transit peptide is absent, whereas the fused PFO and CPR domains are present [1]. The expression of the entire fusion protein was observed in C. parvum sporozoites and the protein localises to cytosol rather than the mitosome [2]. - Anaplerotic (filling up) reactions – As the intermediates of citrate cycle are used up in biosynthetic reactions, oxaloacetate will be used up and need to be replenished. The enzymes PEP carboxykinase (both Toxoplasma and Plasmodium), PEP carboxylase (Plasmodium and Cryptosporidia) and pyruvate carboxylase (Toxoplasma) catalyse synthesis of oxaloacetate. Of these, the first two do not require energy source as they break energy rich phosphoenolpyruvate, whereas last enzyme require energy in the form of ATP. Although TCA cycle is only present in Cryptosporidium muris and absent in C. parvum and Cryptosporidium hominis, the oxaloacetate synthesised can be converted to malate with the action of malate dehydrogenase. Malate dehydrogenase is present in Plasmodium, Toxoplasma and Cryptosporidium species. The enzyme, malate dehydrogenase (decarboxylating) is only present in Cryptosporidia and absent in other Apicomplexa and decarboxylates malate to pyruvate. All these enzymatic activities were characterised in the C. parvum oocysts previously [3].
- Acetyl-CoA synthase and acetyltransferases - Acetyl-CoA synthase, acetate-CoA ligase, acetoacetyl-CoA reductase and peptide alpha-N-acetyltransferase are the other enzymes of this pathway present in Toxoplasma, Plasmodium and Cryptosporidium species. The enzyme acetyl-CoA C-acetyltransferase is present in first two and missing in the gene models of Cryptosporidium species
- Fermentation reactions – The genes coding for the enzymes pyruvate decarboxylase, bifunctional aldehyde/alcohol dehydrogenase and alcohol dehydrogenase are present in Cryptosporidia genomes and absent in other apicomplexan genomes.

Sources and fates of metabolites:
- substrate Phosphoenolpyruvate, from Glycolysis
- product Malate, used in Host
- substrate Pyruvate, from Glycolysis
- product Ethanol, used in Host
- substrate Acetyl-CoA, from Fatty acid elongation in the cytosol, Fatty acid elongation in the ER

Enzymes:
- Alcohol dehydrogenase; EC Number: 1.1.1.1; Gene id: Chro.80198
- Bifunctional alcohol dehydrogenase/ aldehyde dehydrogenase; EC Number: 1.1.1.1; 1.2.1.3; Gene id: Chro.80199
- 3-hydroxybutyryl-CoA dehydrogenase; EC Number: 1.1.1.35; Gene id: Chro.30048
- Acetoacetyl-CoA reductase; EC Number: 1.1.1.36; Gene id: Chro.40258
- Malate dehydrogenase; EC Number: 1.1.1.37; Gene id: Chro.70062
- Malate dehydrogenase(oxaloacetate-decarboxylating); EC Number: 1.1.1.40; Gene id: Chro.50314
- Pyruvate dehydrogenase (NADP(+)); EC Number: 1.2.1.51
- (Incorrect gene model - gene shorter than in other two species)
- Peptide a-N-acetyltransferase; EC Number: 2.3.1.88; Gene id: Chro.10300
- Peptide a-N-acetyltransferase; EC Number: 2.3.1.88; Gene id: Chro.50064
- Pyruvate carboxylase; EC Number: 4.1.1.1; Gene id: Chro.70351
- Phosphoenolpyruvate carboxylase; EC Number: 4.1.1.31; Gene id: Chro.50389
- Acetate-CoA ligase/Acetyl-CoA synthetase; EC Number: 6.2.1.1; 6.2.1.13; Gene id: Chro.10418
